ZNF462: pathway-derived functional interactions
Reactome functional interaction network. Organism: Homo sapiens.

- ZNF462 is acted on by [expression control] ZNF263.